Candidate Homo sapiens genes, from OCR of the figure and alias matching: IRF4, RBPJ, MIR155, NFKB1, UBE2D3, CAMK2D, TP53, HID1

Caption: Summary of the results from this study showing upstream and downstream factors of NFKB factors in CTCL cell lines HH and HUT-78. Chromosomal aberrations are indicated above. Factors and functions are shown for NFkB signaling (indicated in blue), NOTCH signaling (red), p53 pathway (green), and NK-cell differentiation (black).
Paper: Genomic Aberrations Generate Fusion Gene FOXK2::TP63 and Activate NFKB1 in Cutaneous T-Cell Lymphoma. Stefan Nagel, et al. Biomedicines. 2022 Aug;10(8):2038. PMC9406051, F9
Pathway figure: Genomic Aberrations Generate Fusion Gene FOXK2::TP63 and Activate NFKB1 in Cutaneous T-Cell Lymphoma
